Organism: Homo sapiens
Source: PhosphoSitePlus regulatory sites

Modified sites with a known effect (1):
- S259 phosphorylation: KVSNLQVsPKSEDIS | function: protein degradation; protein conformation | PMID 12719431

Protein: PIK3C2A (phosphatidylinositol-4-phosphate 3-kinase catalytic subunit type 2 alpha)
Protein type: Autophagy; Carbohydrate Metabolism - inositol phosphate; EC 2.7.1.154; KINASE; Kinase, lipid; Motility/polarity/chemotaxis
UniProt: O00443
